Caption: Retrosynthetic pathway of a key intermediate towards targets 5 and 6 (PG = protecting group).
Paper: Synthesis of Fucose Derivatives with Thiol Motifs towards Suicide Inhibition of Helicobacter pylori. Mark Reihill, et al. Molecules. 2020 Sep;25(18):4281. PMC7571248, S3
Pathway figure: Retrosynthetic pathway of a key intermediate towards targets 5 and 6 (PG = protecting group)
